Kinetic measurements of one enzymatic reaction
Escherichia coli: UDP-3-O-(3-hydroxymyristoyl)glucosamine N-acyltransferase (EC 2.3.1.191), lpxD (P21645). Source: Steady-state kinetics and mechanism of LpxD, the N-acyltransferase of lipid A biosynthesis (PMID 18422345).
  forward direction

Reaction: (3R)-3-Hydroxytetradecanoyl-[acyl-carrier protein] + LpxD <-> Enzyme-ligand complex (SABIO-RK)